Deleted entry
EC 3.1.1.21
Class: Hydrolases > Acting on ester bonds > Carboxylic-ester hydrolases

[Comment]
- Deleted entry: retinyl-palmitate esterase. Now known to be catalysed by EC 3.1.1.1, carboxylesterase and EC 3.1.1.3, triacylglycerol lipase.

[History]
- EC 3.1.1.21 created 1972, deleted 2011
